acyl-lipid omega-3 desaturase (cytochrome b5)
Rhea reaction RHEA:46404

Enzyme classification: EC 1.14.19.25, acyl-lipid omega-3 desaturase (cytochrome b5)
Equation: a (9Z,12Z)-octadecadienoyl-containing glycerolipid + 2 Fe(II)-[cytochrome b5] + O2 + 2 H(+) = (9Z,12Z,15Z)-octadecatrienoyl-containing glycerolipid + 2 Fe(III)-[cytochrome b5] + 2 H2O
Left side:
- a (9Z,12Z)-octadecadienoyl-containing glycerolipid [linoleoyl-containing glycerolipid]: CHEBI:88351; formula C18H31OR, charge 0; SMILES *C(=O)CCCCCCC/C=C\C/C=C\CCCCC
- O2 [dioxygen]: CHEBI:15379; formula O2, charge 0; SMILES O=O
- 2 x Fe(II)-[cytochrome b5]: GENERIC:10438; reactive part Fe(2+) (CHEBI:29033)
- 2 x H(+) [hydron]: CHEBI:15378; formula H, charge 1; SMILES [H+]
Right side:
- (9Z,12Z,15Z)-octadecatrienoyl-containing glycerolipid [α-linolenoyl-containing glycerolipid]: CHEBI:90078; formula C18H29OR, charge 0; SMILES *C(=O)CCCCCCC/C=C\C/C=C\C/C=C\CC
- 2 x Fe(III)-[cytochrome b5]: GENERIC:10439; reactive part Fe(3+) (CHEBI:29034)
- 2 x H2O [water]: CHEBI:15377; formula H2O, charge 0; SMILES O
Reaction SMILES (left to right): *C(=O)CCCCCCC/C=C\C/C=C\CCCCC.[Fe+2].[Fe+2].O=O.[H+].[H+]>>*C(=O)CCCCCCC/C=C\C/C=C\C/C=C\CC.[Fe+3].[Fe+3].[H]O[H].[H]O[H]
Status: approved, chemically balanced.
Gene Ontology function: GO:0102859 acyl-lipid omega-3 desaturase (cytochrome b5) activity
Cross-references: MetaCyc RXN-16046
General form of 2 reaction(s):
- 1-acyl-2-(9Z,12Z)-octadecadienoyl-sn-glycero-3-phosphocholine + 2 Fe(II)-[cytochrome b5] + O2 + 2 H(+) = 1-acyl-2-(9Z,12Z,15Z-octadecatrienoyl)-sn-glycero-3-phosphocholine + 2 Fe(III)-[cytochrome b5] + 2 H2O (RHEA:66504)
- 1-(9Z,12Z-octadecadienoyl)-2-acyl-sn-glycero-3-phosphocholine + 2 Fe(II)-[cytochrome b5] + O2 + 2 H(+) = 1-(9Z,12Z,15Z-octadecatrienoyl)-2-acyl-sn-glycero-3-phosphocholine + 2 Fe(III)-[cytochrome b5] + 2 H2O (RHEA:66508)

Enzymes curated in Swiss-Prot (3 proteins, 3 organisms):
- Arabidopsis thaliana (Mouse-ear cress): FAD3, Acyl-lipid omega-3 desaturase (cytochrome b5), endoplasmic reticulum (P48623; experimental; PMID:8029334)
- Brassica napus (Rape): FAD3, Acyl-lipid omega-3 desaturase (cytochrome b5), endoplasmic reticulum (P48624; experimental; PMID:1455229)
- Mortierella alpina (Oleaginous fungus) (Mortierella renispora): MAW3, Acyl-lipid omega-3 desaturase (cytochrome b5), endoplasmic reticulum (Q59J82; experimental; PMID:15538555)

Literature: PMID:15538555, PMID:1455229, PMID:8102138
